bbs7 (ZFIN:ZDB-GENE-030219-90)
Organism: Danio rerio
Type: Gene Ontology causal activity model

Annotated activities:
- bbs7 acts causally upstream of or within determination of left/right symmetry [genetic interaction, mutant phenotype: PMID 16399798, PMID 18381349]
- bbs7 has no recorded molecular function [no data found: GO_REF:0000015]
- bbs7 acts causally upstream of or within gastrulation [mutant phenotype: PMID 20498079]
- bbs7 acts causally upstream of or within heart looping [mutant phenotype: PMID 16399798]
- bbs7 acts causally upstream of or within melanosome transport [genetic interaction, mutant phenotype: PMID 16399798, PMID 18381349, PMID 24938409]
- bbs7 acts causally upstream of or within pectoral fin development [genetic interaction, mutant phenotype: PMID 18381349]
- bbs7 acts causally upstream of or within Kupffer's vesicle development [genetic interaction, mutant phenotype: PMID 16399798, PMID 18381349, PMID 24938409]
- bbs7 acts causally upstream of or within cilium assembly [mutant phenotype: PMID 16399798, PMID 24938409]
- bbs7 acts causally upstream of or within pigment granule aggregation in cell center [mutant phenotype: PMID 16399798]